Smpd3 (MGI:MGI:1927578)
GO-CAM causal activity model. Organism: Mus musculus.

Annotated activities:
- Smpd3 has identical protein binding; input Smpd3 [PMID 25287744]
- Smpd3 acts causally upstream of or within cellular response to hydrogen peroxide [PMID 23651497]
- Smpd3 acts causally upstream of or within bone mineralization [PMID 21788370]
- Smpd3 acts causally upstream of or within ceramide metabolic process [PMID 23046545]
- Smpd3 acts causally upstream of or within lung development [PMID 22945695]
- Smpd3 acts causally upstream of or within cellular response to oxidised low-density lipoprotein particle stimulus [PMID 20352118]
- Smpd3 acts causally upstream of or within DNA biosynthetic process [PMID 23651497]
- Smpd3 acts causally upstream of or within positive regulation of smooth muscle cell proliferation [PMID 17561096]
- Smpd3 acts causally upstream of or within sphingomyelin catabolic process [PMID 23973266]
- Smpd3 acts causally upstream of or within multicellular organism growth [PMID 24585429]
- Smpd3 acts causally upstream of or within hematopoietic progenitor cell differentiation [PMID 24029230]
- Smpd3 acts causally upstream of or within signal transduction [PMID 10823942]
- Smpd3 acts causally upstream of or within cellular response to reactive oxygen species [PMID 17561096]
- Smpd3 acts causally upstream of or within polysaccharide transport [PMID 22383528]
- Smpd3 acts causally upstream of or within regulation of hyaluronan biosynthetic process [PMID 22383528]
- Smpd3 acts causally upstream of or within chondrocyte development involved in endochondral bone morphogenesis [PMID 21788370]
- Smpd3 acts causally upstream of or within ossification [PMID 16025116]
- Smpd3 acts causally upstream of or within dentinogenesis [PMID 16025116]
- Smpd3 acts causally upstream of or within regulation of protein phosphorylation [PMID 22383528]
- Smpd3 acts causally upstream of or within mitotic nuclear division [PMID 20352118]
- Smpd3 acts causally upstream of or within sphingolipid mediated signaling pathway [PMID 23651497]
- Smpd3 acts causally upstream of or within platelet-derived growth factor receptor signaling pathway [PMID 23651497]
- Smpd3 acts causally upstream of or within sphingolipid metabolic process [PMID 22945695]
- Smpd3 acts causally upstream of or within bone development [PMID 27325675]
- Smpd3 acts causally upstream of or within respiratory system development [PMID 22945695]
- Smpd3 acts causally upstream of or within cellular response to magnesium ion [PMID 23973266]
- Smpd3 acts causally upstream of or within collagen metabolic process [PMID 22910579]
- Smpd3 acts causally upstream of or within skeletal system development [PMID 24585429]
- Smpd3 acts causally upstream of or within regulation of cartilage development [PMID 24505141]
- Smpd3 acts causally upstream of or within cellular response to redox state [PMID 25287744]
- Smpd3 acts causally upstream of or within chondrocyte development [PMID 24505141]
- Smpd3 acts causally upstream of or within BMP signaling pathway [PMID 24505141]
- Smpd3 acts causally upstream of or within sphingomyelin metabolic process [PMID 10823942]
- Smpd3 acts causally upstream of or within bone growth [PMID 24585429]
- Smpd3 acts causally upstream of or within cellular response to peptide [PMID 27325675]
- Smpd3 acts causally upstream of or within extracellular matrix assembly [PMID 22910579]
- Smpd3 acts causally upstream of or within positive regulation of mitotic nuclear division [PMID 23651497]
- Smpd3 acts causally upstream of or within peptide hormone secretion [PMID 15764706]
- Smpd3 acts causally upstream of or within negative regulation of hyaluronan biosynthetic process [PMID 22383528]
- Smpd3 acts causally upstream of or within endochondral ossification [PMID 24505141]
- Smpd3 acts causally upstream of or within cartilage development [PMID 27325675]
- Smpd3 acts causally upstream of or within lung alveolus development [PMID 22945695]
- Smpd3 acts causally upstream of or within G1 to G0 transition [PMID 23046545]
- Smpd3 acts causally upstream of or within cellular response to tumor necrosis factor [PMID 20352118]
- Smpd3 acts causally upstream of or within negative regulation of phosphatidylinositol 3-kinase/protein kinase B signal transduction [PMID 24505141]
- Smpd3 acts causally upstream of or within regulation of leukocyte migration [PMID 28377412]
- Smpd3 has neutral sphingomyelin phosphodiesterase activity [PMID 25287744]
- Smpd3 has sphingomyelin phosphodiesterase activity [PMID 10823942]
Other statements:
- Smpd3 (located in Golgi apparatus) [PMID 10823942]
- Smpd3 (located in Golgi cis cisterna) [PMID 15764706]
- Smpd3 (located in plasma membrane) [PMID 25287744]